Regulon: AseR regulon
Organism: Anoxybacillus flavithermus WK1
Source: RegPrecise 3
Regulator type: Transcription factor
Regulation mode: repressor
Size: 3 genes in 1 operons
Method: comparative genomics reconstruction; positions are relative to the first gene's start codon
Biological process: Arsenic resistance
Effector: Arsenite
Regulator family: ArsR
Regulator locus tag: Aflv_1412
Regulog: AseR - Bacillales

Regulated operons:
Operon aseR-aseA-arsC
  Site: CATATAAGTATATGATTATATA at -50 (score 6.8)
  aseR (Aflv_1412): Transcriptional regulator of arsenic resistance, ArsR family
  aseA (Aflv_1413): Arsenic efflux pump protein
  arsC (Aflv_1414): Arsenate reductase (EC 1.20.4.1)
